Drug: Polifeprosan 20 (USAN)
KEGG drug D05537
Also called: Polifeprosan

## Properties
Formula: (C17H16O6)m. (C10H18O4)n

## Efficacy
Pharmaceutic aid

## Comment
m=20 n=80

## Cross-references
CAS: 90409-78-2
PubChem: 47207203
LigandBox: D05537
